interactor of constitutive active ROPs
KEGG ortholog K28097
Symbol: ICR, RIP

Functional classification:
KEGG Orthology (KO) > Brite Hierarchies > Protein families: signaling and cellular processes > Cytoskeleton proteins
Cytoskeleton proteins > Eukaryotic cytoskeleton proteins > Microtubules > Tubulin-binding proteins > Microtubule-associated proteins (MAPs)

Genes in model organisms:
Arabidopsis thaliana (thale cress): ICR1, RIP4, RIP2, RIP3, RIP5
Oryza sativa japonica (Japanese rice): 4325303, 4327411, 4337660

References:
Mucha E et al. RIP3 and AtKinesin-13A - a novel interaction linking Rho proteins of plants to microtubules. Eur J Cell Biol 89:906-16 (2010) PMID:20832900
Hasi Q and Kakimoto T. ROP Interactive Partners are Involved in the Control of Cell Division Patterns in Arabidopsis Leaves. Plant Cell Physiol 63:1130-1139 (2022) PMID:35779003
